GDP-mannose:undecaprenyl-phosphate D-mannosyltransferase
KEGG reaction R07257

## Equation
GDP-mannose + di-trans,poly-cis-Undecaprenyl phosphate <=> GDP + D-Mannosyl-1-phosphoundecaprenol

## Compounds
* GDP (C00035, C10H15N5O11P2)
* GDP-mannose (C00096, C16H25N5O16P2)
* D-Mannosyl-1-phosphoundecaprenol (C15542, C61H101O9P)
* di-trans,poly-cis-Undecaprenyl phosphate (C17556, C55H91O4P)

## Substrate-product pairs
* GDP / GDP-mannose (RC00005)
* D-Mannosyl-1-phosphoundecaprenol / di-trans,poly-cis-Undecaprenyl phosphate (RC00005)

## Enzymes
* undecaprenyl-phosphate mannosyltransferase (EC 2.4.1.54)

## Cross-references
* RHEA: 28121
